RALGPS2 (Ral GEF with PH domain and SH3 binding motif 2)
Signalling relations curated in SPIKE. Organism: Homo sapiens.

- Member of: GEFs (family)
- Interacts with: YWHAB (Y2H) [PMID 15324660, 17145710]; YWHAG (Y2H) [PMID 15324660, 17145710]; YWHAZ (Y2H) [PMID 15324660, 17145710, 17353931]; SFN [PMID 15778465]